SOX5 (SRY (sex determining region Y)-box 5)
Signalling relations curated in SPIKE. Organism: Homo sapiens.

- Upstream: MIR21 inhibits (-) SOX5. Luciferase activity assay [Chen 2008, PMID 19013014]
- Interacts with: SMAD1 (Y2H) [PMID 15231748]; SMAD5 (Y2H) [PMID 15231748]; PER3 [PMID 17084361, 18703590]; SMAD7 (Y2H) [PMID 15231748]